short-chain acyl-CoA dehydrogenase
EC 1.3.8.1
Class: Oxidoreductases > Acting on the CH-CH group of donors > With a flavin as acceptor
Systematic name: short-chain acyl-CoA:electron-transfer flavoprotein 2,3-oxidoreductase
Also called: butyryl-CoA dehydrogenase; butanoyl-CoA dehydrogenase; butyryl dehydrogenase; unsaturated acyl-CoA reductase; ethylene reductase; enoyl-coenzyme A reductase; unsaturated acyl coenzyme A reductase; butyryl coenzyme A dehydrogenase; short-chain acyl CoA dehydrogenase; short-chain acyl-coenzyme A dehydrogenase; 3-hydroxyacyl CoA reductase; butanoyl-CoA:(acceptor) 2,3-oxidoreductase; ACADS (gene name).

Reaction:
* a short-chain acyl-CoA + electron-transfer flavoprotein = a short-chain trans-2,3-dehydroacyl-CoA + reduced electron-transfer flavoprotein

Reactions in KEGG:
* Butanoyl-CoA + FAD <=> FADH2 + Crotonoyl-CoA (R01175)
* Hexanoyl-CoA + FAD <=> trans-Hex-2-enoyl-CoA + FADH2 (R04751)
* 2-Methylpropanoyl-CoA + Acceptor <=> 2-Methylprop-2-enoyl-CoA + Reduced acceptor (R02661)
* (S)-2-Methylbutanoyl-CoA + Acceptor <=> 2-Methylbut-2-enoyl-CoA + Reduced acceptor (R03172)
* Electron-transferring flavoprotein + Propanoyl-CoA <=> Reduced electron-transferring flavoprotein + Propenoyl-CoA (R04432)
* Short-chain acyl-CoA + Electron-transferring flavoprotein <=> Short-chain trans-2,3-dehydroacyl-CoA + Reduced electron-transferring flavoprotein (R01178)

Substrates:
* short-chain acyl-CoA; electron-transfer flavoprotein

Products:
* short-chain trans-2,3-dehydroacyl-CoA; reduced electron-transfer flavoprotein

Pathways:
* Fatty acid degradation (map00071)
* Valine, leucine and isoleucine degradation (map00280)
* beta-Alanine metabolism (map00410)
* Propanoate metabolism (map00640)
* Butanoate metabolism (map00650)
* Metabolic pathways (map01100)
* Biosynthesis of secondary metabolites (map01110)
* Microbial metabolism in diverse environments (map01120)

Comment:
* Contains a tightly-bound FAD cofactor. One of several enzymes that catalyse the first step in fatty acids beta-oxidation. The enzyme catalyses the oxidation of saturated short-chain acyl-CoA thioesters to give a trans 2,3-unsaturated product by removal of the two pro-R-hydrogen atoms. The enzyme from beef liver accepts substrates with acyl chain lengths of 3 to 8 carbon atoms. The highest activity was reported with either butanoyl-CoA [2] or pentanoyl-CoA [4]. The enzyme from rat has only 10% activity with hexanoyl-CoA (compared to butanoyl-CoA) and no activity with octanoyl-CoA [6]. cf. EC 1.3.8.7, medium-chain acyl-CoA dehydrogenase, EC 1.3.8.8, long-chain acyl-CoA dehydrogenase, and EC 1.3.8.9, very-long-chain acyl-CoA dehydrogenase.

Orthologs:
* butyryl-CoA dehydrogenase (ACADS, bcd, K00248): human ACADS

History:
* EC 1.3.8.1 created 1961 as EC 1.3.2.1, transferred 1964 to EC 1.3.99.2, transferred 2011 to EC 1.3.8.1, modified 2012

References:
* MAHLER HR. Studies on the fatty acid oxidizing system of animal tissues. IV. The prosthetic group of butyryl coenzyme A dehydrogenase. J Biol Chem 206:13-26 (1954) PMID:13130522
* GREEN DE et al. Studies on the fatty acid oxidizing system of animal tissues. III. Butyryl coenzyme A dehydrogenase. J Biol Chem 206:1-12 (1954) PMID:13130521
* Beinert H. Acyl coenzyme A dehydrogenase. In: Boyer PD, Lardy H, Myrback K (eds). The Enzymes. 2nd ed. Vol. 7. New York: Academic Press; 1963. p. 447-466.
* Shaw L and Engel PC. The purification and properties of ox liver short-chain acyl-CoA dehydrogenase. Biochem J 218:511-20 (1984) PMID:6712627
* Thorpe C and Kim JJ. Structure and mechanism of action of the acyl-CoA dehydrogenases. FASEB J 9:718-25 (1995) PMID:7601336
* Ikeda Y et al. Purification and characterization of short-chain, medium-chain, and long-chain acyl-CoA dehydrogenases from rat liver mitochondria. Isolation of the holo- and apoenzymes and conversion of the apoenzyme to the holoenzyme. J Biol Chem 260:1311-25 (1985) PMID:3968063
* McMahon B et al. The protein coded by the PP2216 gene of Pseudomonas putida KT2440 is an acyl-CoA  dehydrogenase that oxidises only short-chain aliphatic substrates. FEMS Microbiol Lett 250:121-7 (2005) PMID:16024185
